Candidate Homo sapiens genes, from OCR of the figure and alias matching: AGO2, G3BP1, RNASEL, YTHDF2, DIS3, UPF1
Candidate Mus musculus genes, from OCR of the figure and alias matching: Ago2, H1, G3bp1, Rnasel, Ythdf2, Dis3, Upf1

Caption: Possible degradation pathway of circRNA. (1) Ago2 participates in circRNA degradation. (2) RNase H1-mediated circRNA degradation. (3) RNase L-mediated circRNA degradation. (4) m6A-modified RNAs could induce ribosome stalling and collision which recruits YTHDFs to initiate degradation. (5) m6A-modified circRNAs are recognized by YTHDF2 and degraded via HRSP12-RNase P/MRP complexes. (6) Structure-mediated circRNA degradation. (7) DIS3-dependent circRNA degradation pathway. Solid arrows denote experimentally validated degradation pathways, whereas dashed question-marked arrows indicate putative degradation mechanisms
Paper: Harnessing the Loop: The Perspective of Circular RNA in Modern Therapeutics. Yang-Yang Zhao, et al. Vaccines (Basel). 2025 Aug;13(8). PMC12389747, F2
Pathway figure: Possible degradation pathway of circRNA
